Troleandomycin
Rattus norvegicus, Comparative Toxicogenomics Database, MeSH D014217

Troleandomycin results in increased expression of mRNA:
- Cyp3a23-3a1, Fn1, Gsta2 (PMID 12971794)

Effects on cell and tissue processes:
- Troleandomycin promotes the reaction [Chloroquine results in increased cell death], in Hepatocytes (PMID 17265541)
- Troleandomycin promotes the reaction [Chloroquine results in increased lipid catabolic process], in Hepatocytes (PMID 17265541)
- Troleandomycin inhibits the reaction [Flutamide results in increased protein modification process], in Liver, Microsomes (PMID 8386241)
- Troleandomycin results in decreased xenobiotic metabolic process, in Intestines, Epithelial Cells, Microsomes (PMID 11091129)
- [Troleandomycin results in decreased xenobiotic metabolic process] which results in decreased chemical synthesis of 1-hydroxymethylmidazolam, in Intestines, Epithelial Cells, Microsomes (PMID 11091129)
- [Troleandomycin results in decreased xenobiotic metabolic process] which results in decreased chemical synthesis of 4-hydroxymidazolam, in Intestines, Epithelial Cells, Microsomes (PMID 11091129)
- [Troleandomycin results in decreased xenobiotic metabolic process] which results in decreased hydroxylation of Midazolam, in Intestines, Epithelial Cells, Microsomes (PMID 11091129)
